Regulon: LexA regulon
Species: Aeromonas hydrophila subsp. hydrophila ATCC 7966
Database: RegPrecise 3
Biological process: SOS response
Effector: DNA damage
Regulator family: LexA
Regulator locus tag: AHA_0183
Regulog: LexA - Psychromonadaceae/Aeromonadales
Regulator type: Transcription factor
Regulation mode: repressor
Size: 13 genes in 11 operons
Method: comparative genomics reconstruction; positions are relative to the first gene's start codon

Regulated operons:
Operon recA-recX
  Site: TACTGTATGAATAGACAGTA at -68 (score 5.9)
  recA (AHA_3716): Recombinase A
  recX (AHA_3715): Regulatory protein RecX
Operon uvrA
  Site: ACCTGTCTATTCATCCAGTA at -72 (score 5.2)
  uvrA (AHA_3955): Excinuclease ABC subunit A
Operon ruvA-ruvB
  Site: TGCTGGATACTTATCCAGTT at -74 (score 5.1)
  ruvA (AHA_3648): Holliday junction DNA helicase RuvA
  ruvB (AHA_3647): Holliday junction DNA helicase RuvB
Operon recG
  Site: ATCTGGACATATTTACAGTG at -35 (score 5)
  recG (AHA_0284): ATP-dependent DNA helicase RecG (EC 3.6.1.-)
Operon topB
  Site: TACTGTTCACATATACAGTA at -34 (score 5.8)
  topB (AHA_4047): DNA topoisomerase III (EC 5.99.1.2)
Operon lexA
  Sites: CACTGTATATACTGCCAGTG at -49 (score 5.3); TGCTGTATAAAAAGACAGGT at -29 (score 5.3)
  lexA (AHA_0183): SOS-response repressor and protease LexA (EC 3.4.21.88)
Operon polB
  Site: CACTGTATGAACGTACAATA at -52 (score 4.8)
  polB (AHA_2107): DNA polymerase II (EC 2.7.7.7)
Operon uvrD
  Site: GCCTGTATAAATAAACAGGA at -26 (score 5.4)
  uvrD (AHA_0220): ATP-dependent DNA helicase II
Operon recN
  Sites: TACTGTATGGAAAACCAGTA at -67 (score 5.6); TACTGGATACATACACAGTA at -45 (score 5.8)
  recN (AHA_2986): DNA repair protein RecN
Operon yebG
  Site: TACTGTATATCCATACATAT at -53 (score 4.7)
  yebG (AHA_2277): SOS regulon DNA damage-inducible protein
Operon dinB
  Site: ACCTGTTTATTCGTACAGTG at -22 (score 4.9)
  dinB (AHA_1145): DNA polymerase IV (EC 2.7.7.7)
